Pathway: glutathione biosynthesis
Organism: Salmonella arizonae (strain ATCC BAA-731 / CDC346-86 / RSK2980)

Class: Sulfur metabolism

Sub-pathway: glutathione from L-cysteine and L-glutamate
Step 1 of 2: Glutamate--cysteine ligase, gene gshA (SARI_00155), UniProt A9MFZ5, EC 6.3.2.2
  L-cysteine + L-glutamate + ATP = gamma-L-glutamyl-L-cysteine + ADP + phosphate + H(+) [RHEA:13285]
  Evidence for the pathway: by sequence model
